Acsl4 (MGI:MGI:1354713)
Organism: Mus musculus
Type: Gene Ontology causal activity model

Annotated activities:
- Acsl4 has long-chain fatty acid-CoA ligase activity [sequence orthology: PMID 10669417]
- Acsl4 has long-chain fatty acid-CoA ligase activity; input icosa-5,8,11,14-tetraenoic acid [direct assay: PMID 23159612]
- Acsl4 acts causally upstream of or within embryonic process involved in female pregnancy [mutant phenotype: PMID 11409893]
- Acsl4 acts causally upstream of or within neuron differentiation [mutant phenotype: PMID 22366036]
- Acsl4 acts causally upstream of or within regulation of fatty acid metabolic process [author statement supported by traceable reference: PMID 10669417]
Other statements:
- Acsl4 (located in mitochondria-associated endoplasmic reticulum membrane contact site) [sequence orthology: GO_REF:0000008]
- Acsl4 (located in mitochondrion (part of Leydig cell)) [direct assay: PMID 23159612]
- Acsl4 (located in mitochondrion) [high throughput direct assay: PMID 18614015]